MNXR160696: Photon absorption (620nm-640nm)

Reaction: Photon (620nm-640nm) [side 1] + (3Z)-Phycocyanobilin [side 2] = Excited phycocyanin [side 2]
Not balanced or not checked. Transport between compartments.

The same reaction in each source database:
- BiGG PHOA630um (Photon absorption (620nm-640nm)): Excited phycocyanin [cytosol] = (3Z)-Phycocyanobilin [cytosol] + Photon (620nm-640nm) [extracellular]
